BMS493
Type: synthetic organic

Targets:
1. Retinoic acid receptor-α [RARA] (antagonist, inverse agonist; pIC50 8.4; human; PMID 11805839)
2. Retinoic acid receptor-β [RARB] (antagonist, inverse agonist; pIC50 8.5; human; PMID 11805839)
3. Retinoic acid receptor-γ [RARG] (antagonist, selective; pIC50 7.0; human; PMID 11805839)
4. TLX [NR2E1] (agonist; pIC50 7.3; human; PMID 32763139)